MNXR166952: hydroquinone 1,2-dioxygenase

Reaction: H(+) (MNXM1) + (2E,4Z)-4-hydroxy-6-oxohexa-2,4-dienoate (MNXM97140) = hydroquinone (MNXM376) + O2 (MNXM735438)
Mass and charge balanced.
EC numbers: 1.13.11.66 (hydroquinone 1,2-dioxygenase)

The same reaction in each source database:
- Rhea 34163: hydroquinone + O2 = (2E,4Z)-4-hydroxy-6-oxohexa-2,4-dienoate + H(+)
